Curated chemical-gene interactions, Comparative Toxicogenomics Database (part 1 of 2)
Organism: Mus musculus

The compound results in increased expression of mRNA:
- Abcd2, Abhd6, Acacb, Acnat2, Acot2, Acot3, Acot4, Acot5, Acot6, Acss3, Adam11, Adam32, Aifm2, Airn, Akr1b7, Akr1c18, Amigo2, Angptl4, Ankrd42, Arhgef3, Arhgef39, Asf1b, Aspm, Atf3, Atp10d, Aurka, Bard1, Bhlha15, Birc5, Btg3, Cables1, Casz1, Cbfa2t3, Ccdc141, Ccna2, Ccnb1, Ccnb2, Cd36, Cdc20, Cdca2, Cdca3, Cdca5, Cdca8, Cdk1, Cdkn1a, Cdkn3, Cenpe, Cenpp, Cerkl, Chaf1a, Chrna2, Chtf18, Cidec, Clhc1, Clstn3, Cox6b2, Cpt1b, Crat, Csf2rb, Csf2rb2, Ctse, Cyp3a44, Cyp4a14, Cyp4a31, Cyp4a32, Ddhd2, Ddit3, Ddit4, Decr1, Defb1, Dennd2b, Dhrs4, Dnajb9, Dnase1, Dsn1, Dusp8, Dyrk3, Ech1, Eci1, Ect2, Elovl5, Eml2, Enc1, Fads2, Fam124a, Fam209, Fanca, Fbf1, Fbxw13, Fgf21, Fgl1, Fignl1, Fitm1, Fitm2, Fosb, Foxm1, G0s2, G6pdx, Gadd45b, Gal3st1, Gdf15, Golm2, Gpat3, Gpr37l1, Gsta2, Gstm3, Gstt2, H1f5, H2ac4, Hebp2, Hmox1, Hsd17b11, Hspa2, Hspb1, Hunk, Ifi27l2b, Ifrd1, Igfbp1, Il1rn, Insl6, Jun, Kbtbd12, Kdsr, Kif20a, Kif20b, Kif22, Klf13, Klk1, Klk1b22, Klk1b24, Klk1b26, Klk1b3, Klk1b4, Klk1b5, Klk1b8, Knstrn, Krt23, Krt79, Large2, Lcn2, Lepr, Lgals4, Lgals6, Lgalsl, Lhb, Lhx6, Lpin2, Lrfn3, Lrrc24, Ly6d (PMID 25549359)
- Lysmd2, Mab21l3, Mad2l1, Marveld3, Mas1, Mcm5, Me1, Med18, Mfsd2a, Mgst3, Mki67, Mogat1, Mthfd1l, Mtnr1a, Myom1, Nek2, Nfkbiz, Nol3, Nrg1, Nrg4, Nrp2, Nt5dc2, Nusap1, Osbpl3, Otud7b, Pawr, Pbk, Pctp, Pde4d, Pdk4, Pdzk1ip1, Plk1, Pltp, Pmel, Pmm1, Pnpla3, Ppp1r3g, Ppp2r3c, Prc1, Prmt1, Psat1, Rab30, Racgap1, Rad51, Rad51ap1, Rad51b, Raet1b, Raet1c, Raet1e, Rcan2, Rdh16, Retsat, Rfx4, Rgs16, Rhob, Rnf145, Rnf24, Rtn4, Rufy4, S100a11, S100a8, S100g, Sapcd2, Scd1, Scd3, Sema5b, Serinc2, Serpina7, Sgo1, Shcbp1, Slc13a5, Slc16a13, Slc17a8, Slc22a21, Slc22a27, Slc22a5, Slc23a2, Slc25a20, Slc25a47, Slc2a4, Slc35f2, Slc35g1, Slc37a1, Slc39a5, Slco4a1, Spc25, Spon2, Ssu2, Stmn1, Sult2a7, Syce2, Tacc2, Tacc3, Tatdn2, Tlcd5, Tmc5, Tmed5, Tmem43, Tmem98, Tmtc2, Tnfrsf13b, Tpx2, Traip, Treh, Tspan17, Txnip, Ubd, Ube2c, Ucp2, Ucp3, Uhrf1, Unc5b, Unc79, Vldlr, Wdr93, Zbtb10, Zc3h13, Zmynd12, Zswim3, Zwilch (PMID 25549359)
- Acaa1b, Acot1, Acp1, Ahcyl1, Aldh3a2, Ankrd40, Apoa4, Atp6v1a, Baz1b, Chd1, Chd4, Clcn3, Clptm1l, Col1a2, Cop1, Copb2, Cpt2, Creg1, Cul1, Cyp2a5, Cyp2b10, Dnaaf10, Dnajc2, Dnajc3, Dynll1, Eci2, Ehhadh, Eid1, Eif2s1, Eif5, Elovl6, Ermp1, Etf1, Faf1, Galnt1, Gars1, Gbe1, Gdap2, Gk, Gna11, Gpd2, Gspt1, H2-Q1, H2-T23, Hccs, Hmgn1, Hnrnpab, Ide, Imp3, Isoc1, Klf3, Larp4b, Lpcat3, Lrrc59, Lsr, Map2k2, Mark2, Mgll, Morf4l2, Mtor, Nckap1, Ncor1, Nelfe, Nfix, Nfkb1, Nfkbib, Nop56, Nras, Odc1, Pabpc4, Pex11a, Pgls, Pkp2, Pla2g12a, Ppa1, Ppp2ca, Ppp2cb, Pptc7, Psmd5, Psmd8, Pura, Rab6a, Rbpms, Rnpepl1, S100a10, Sap30l, Set, Sft2d1, Siah2, Smad2, Snrk, Son, Sox18, Srm, Srxn1, Strbp, Tmem259, Traf3, Trim28, Ube3a, Ubfd1, Uck1, Vnn1, Vps25, Yipf5, Zbtb20, Zfp97, Zfpm1, Znrf2, Zwint (PMID 19448997)
- Alas1, Alox15, Amn1, Angpt2, Ap3s1, Arhgef26, Asns, Atp1b1, Bhlhe41, Blvrb, C1d, Chpt1, Clec2h, Cpa3, Cyp2c50, Cyp4a12b, Dbp, Decr2, E2f8, Eef2, Eif4ebp1, Fabp1, Fbp2, Gpcpd1, Grem2, Gsta1, Hdc, Hmgcs2, Hsd17b13, Hsdl2, Id4, Keg1, Klf10, Lars2, Lrat, Lrrc39, Lum, Lurap1l, Maff, Mcm10, Mcpt4, Methig1, Mup18, Nlrp12, Nr1d1, Nr1d2, Onecut1, Phgdh, Plekhf1, Pnliprp1, Ppp1r3a, Ppp2r2d, Rab9, Retnla, Rnase4, Sar1b, Serpine1, Slc25a33, Slc27a2, Socs2, Sprr1a, Srgn, Sycp3, Tcp11l2, Ten1, Tmem47, Tpsb2, Unc93a, Xlr4c, Zfand6, Zfp810, Zfp979 (PMID 28973375)
- Ackr2, Bad, Bnip3, Ccnd3, Ccng1, Cct3, Cct6a, Cdk5r1, Cdk6, Cdkn2d, Crkl, Csf1, Csf2ra, Cyp2d9, Cyp4a12a, Dad1, Dll1, Dmtf1, Efnb1, Epas1, Ephx2, F2rl3, Fgf6, Fgf7, Fzd6, Gata2, H2-Oa, Hivep3, Hspe1, Il3ra, Il4, Itgb7, Jund, Kdr, Lamb3, Lamc1, Met, Nbl1, Nfib, Pdgfb, Prtn3, Ran, Rbbp4, Rela, Robo1, Slc3a2, Tcp1, Tgfb2, Tnfsf12, Tob1 (PMID 15363585)
- Acsl1, Actb, Agxt, Aldh1a1, Aldh1b1, Aldh1l1, Ass1, Azgp1, Basp1, Bhmt, Cpb2, Ctsl, Cyb5a, Cyp1a2, Cyp2a12, Cyp2c39, Cyp7a1, Dgat2, Eno1, Fasn, Gsta3, Gstt3, Il6ra, Lrp1, Mup4, Pah, Papss2, Prdx1, Rpl9, Rxra, Slc25a15, Tmem176a, Ugt1a1 (PMID 19254012)
- Mir125b-1, Mir141, Mir150, Mir182, Mir188, Mir1933, Mir1981, Mir204, Mir212, Mir219a-1, Mir24-1, Mir26a-2, Mir301b, Mir3099, Mir331, Mir3475, Mir425, Mir463, Mir465, Mir467e, Mir491, Mir494, Mir598, Mir6540, Mir6956, Mir6997, Mir702, MIR743A, Mir877, Mir93 (PMID 32105654)
- Acadvl, Dgat1, Pcna, Pparg, Tnf (PMID 20709644)
- Ccl2, Ccl5, Egr1, Il1b, Il6st (PMID 29669109)
- Acaa1a, Acadl, Acadm, Acox1 (PMID 23575800)
- Cyp4a10, Patz1, Sp1, Tfap2a (PMID 21135412)
- Casp1, Nlrp3, Pycard (PMID 36849104)
- Col1a1, Hspa8, Tgfb1 (PMID 25055964)
- Dnmt1 (PMID 22407948)
- Edn1 (PMID 32763311)
- Hsp90aa1 (PMID 11171528)
- Il12b (PMID 33930529)
- Il17a (PMID 23993974)
- Keap1 (PMID 32073640)
- Nfkb2 (PMID 18565563)
- Nos2 (PMID 19332086)
- Ppara (PMID 10753203)

The compound results in decreased expression of mRNA:
- Acsm2, Adamts8, Adgrf1, Ahnak, Aox3, Apol10a, Arhgap26, Bmf, C2cd4d, C8b, C9, Cabyr, Ccn1, Ccnj, Ccno, Cd164l2, Cd83, Ces2a, Ces2c, Ces4a, Clec2h, Cmtm4, Cnn1, Cyp26b1, Cyp2c37, Cyp2c54, Cyp2c67, Cyp2c68, Cyp2u1, Cyp7a1, Cyp7b1, Dact1, Dct, Ddc, Derl3, Diras1, Dnai1, Dnajb11, Dnajc19, Dtx1, Erln, Etfbkmt, Fbln1, Fbxl7, Fdxacb1, Fn3k, Foxa2, Fzd8, Gna14, Hal, Hdhd3, Hivep3, Hs2st1, Hsd3b4, Hsd3b5, Hydin, Igfals, Ihh, Il12rb1, Irf5, Irx1, Krt80, Lama3, Lgr5, Lrat, Lrtm1, Ly6a, Mcm10, Meg3, Msmo1, Mup21, Mvd, Mvk, Myh6, Nab2, Nat8, Nfe2, Nod1, Nuak2, Nucb2, Obp2a, Or14j1, Patz1, Pax2, Pcdh18, Pcsk9, Pde4b, Phlda1, Ppp1r1b, Prok1, Ptgds, Ptk2b, Ralgps1, Rgs3, Ripply2, Rsph9, S1pr1, Sdf2l1, Serpina12, Serpina4-ps1, Serpina9, Serpine2, Shank1, Siglech, Slc13a2, Slc13a3, Slc1a2, Slc22a28, Slc22a30, Slc30a7, Slco1a4, Slco2a1, Snord3b1, Sqle, Sult5a1, Svil, Tet2, Tmem14a, Trav6d-6, Tsc22d1, Ugt2b1, Vil1, Ybx2 (PMID 25549359)
- Actc1, Ambp, Ankrd46, Aplp2, Apob, Asgr2, Atp1a1, Atp2c1, Btf3, Brix1, C1qb, C3, C4a, Caprin1, Ccni, Cd9, Ceacam2, Cfl2, Cflar, Cirbp, Clec4f, Clic4, Cox6b2, Cyp2c70, Cyp2f2, Cyp4v3, Ddx24, Ddx3x, Ddx6, Dhrs3, Dynll2, Eif3j1, Elovl3, Epas1, Ergic3, F2, Fgb, Foxa3, Ganab, Ghr, Glo1, Gm2a, Gnmt, Grk5, Gstt1, H2az1, H2-K2, H2-Q4, Il11ra2, Inmt, Ireb2, Jup, Kdelr2, Klhl9, Lactb2, Lamtor2, Lap3, Lgals9, Macf1, Map4, Mrpl50, Mterf3, Mug1, Mug2, Nat2, Nat8f1, Ncf1, Nr2f2, Pccb, Pdcd6ip, Pdia3, Pdia6, Pemt, Pfdn2, Ppara, Ppm1g, Prkcd, Prnp, Psmd4, Rab11b, Rdh7, Rela, Rpl27a, Rpl37a, S100a1, Sacm1l, Sar1b, Sdc4, Serpinf2, Slc10a1, Srsf3, Tfdp1, Tgfb1, Tkt, Tsku, Tspyl1, Upp2, Usp33, Yap1, Zfp36 (PMID 19448997)
- Acmsd, Ak7, Atp5mc1, Capn8, Clic3, Crybb3, E2f2, Flrt1, Gas1, Gfod1, Ggt1, H1f1, H4c17, Hapln4, Hsp90ab1, Ifitm7, Irs1, Itga5, Lcn2, Ldhd, Mmd2, Mpeg1, Myom3, Nnmt, Npas2, Nptx1, Oaz1, Obscn, Odc1, Orm2, Orm3, Pitx3, Ppard, Prdx5, Prg4, Prtn3, Rnf43, Saa1, Saa2, Serpina11, Slc13a5, Slc22a7, Slc34a2, Slc36a2, Slc3a1, Slc7a13, Them5, Trat1, Uggt1, Ugt3a2 (PMID 28973375)
- Mir1224, Mir129-1, Mir144, Mir196a-1, Mir219a-2, Mir222, Mir224, Mir302a, Mir3074-1, Mir3091, Mir3102, Mir330, Mir344b, Mir3569, Mir450b, Mir543, Mir574, Mir6933, Mir6948, Mir7021, Mir7025, Mir7224, Mir7654, Mir8106, Mir8114, Mir8118, Mir877, Mir879, Mir883a (PMID 32105654)
- Agtr2, Bgn, Cd3e, Dgcr2, Dnaja1, Egfr, Ephb3, Erbb2, Fadd, Hspa5, Il1r1, Kifc2, Lifr, Nr3c1, Ptges3, Ptprs, Rxra, Rxrg (PMID 15363585)
- Cdkn1a, Dnmt3a, Ifit1, Ifng, Il2, Il4, Lta, Myc, Runx1, Tnf (PMID 22407948)
- Ankrd1, Ccdc25, Cyp26a1, Egr1, Hmgcr, Nox4, Nr0b2 (PMID 25055964)
- Cited2, Dnmt3b, Med1, Sox17 (PMID 28013219)
- Bdnf, Ngf, Ntf3 (PMID 22421312)
- Il6, Il6ra, Spp1 (PMID 25026505)
- Cubn, Lrp2 (PMID 31618666)
- Adipoq (PMID 29669109)
- Nfe2l2 (PMID 32073640)
- Ugt2a3 (PMID 29353386)

The compound affects the expression of mRNA:
- Bax, Bcam, Calm1, Cbx6, Cdc25b, Cdc34, Ckmt1, Cmtm4, Crat, Ddn, Enc1, Fabp3, Fbxo33, Fndc5, Folr1, Gmfb, Gmpr, Gpr162, Ikbkg, Il1rap, Kctd1, Mab21l2, Mag, Mapk8ip1, Mdm2, Mepce, Mlc1, Mtdh, Myc, Ndufs8, Nln, Oaz2, Osgep, Oxct1, Phf19, Pkm, Psmb2, Psmc6, Psmd14, Psmd2, Psmd4, Psmd6, Pus10, Rab3d, Rbpms, Rxylt1, Sdhc, Serpine1, Serpinf1, Shisa4, Slc16a2, Slc22a5, Slc25a4, Smarcd3, Syt12, Tm7sf2, Tmem132a, Trap1, Tspan13, Ttc39c, Usp14, Vcp (PMID 21135412)
- Cxcl1, Egr1, Il6st, Saa2 (PMID 25026505)
- Acot7, Adh1 (PMID 29353386)
- Ifng (PMID 27553676)

The compound results in increased expression of protein:
- Acadvl, Acox1, Acox2, Nfkb1, Nfkb2, Pcna, Rela, Tnf (PMID 20709644)
- Alb, Ambp, B2m, C9 (PMID 31618666)
- C3, C3ar1, Gpt, Il4 (PMID 24974766)
- Icam1, Sele, Vcam1 (PMID 31068537)
- Irak4, Myd88, Tlr4 (PMID 33007382)
- Becn1, Il17a (PMID 36849104)
- Hc, C5ar1 (PMID 26095957)
- Cyp2e1, Ppara (PMID 10753203)
- Edn1, Il1b (PMID 32763311)
- Jun, Myc (PMID 10774822)
- Ccl5 (PMID 33930529)
- Ctsl (PMID 33132242)
- Cyp4a10 (PMID 15363585)
- Dnmt1 (PMID 25549359)
- Ifng (PMID 18958721)
- Il2 (PMID 19332086)
- Il6 (PMID 22490199)
- Nos2 (PMID 17123686)
- Spp1 (PMID 21084432)

The compound results in decreased expression of protein:
- Hmox1, Nfe2l2 (PMID 32073640)
- Ifng, Tnf (PMID 18958647)
- Il6, Il6ra (PMID 25026505)
- Cited2 (PMID 28013219)
- Egr1 (PMID 25055964)
- Il4 (PMID 10774820)
- Il5 (PMID 16806339)
- Nos3 (PMID 31068537)
- Nphs1 (PMID 33132242)

The compound results in increased phosphorylation of protein:
- Mapk1, Mapk3 (PMID 26095957)
- H2ax (PMID 29722447)
- Lck (PMID 22467029)
- Rela (PMID 32763311)

The compound results in decreased methylation of promoter:
- Jun, Myc (PMID 10402556)
- Cdkn1a (PMID 25549359)
- MIR1825 (PMID 28013219)

The compound results in increased secretion of protein:
- Cst3, Magee1 (PMID 33132242)
- Il21 (PMID 22178267)

The compound results in decreased secretion of protein:
- Ifng, Il2, Il4 (PMID 22407948)

The compound metabolite results in increased expression of mRNA:
- Il6, Ptgs2, Tnf (PMID 23037997)

The compound results in increased methylation of promoter:
- Ifng (PMID 27553676)
- Ihh (PMID 25549359)

The compound results in decreased methylation of gene:
- Cdkn1a (PMID 27618143)

The compound affects the expression of protein:
- Ifng (PMID 27553676)

The compound results in increased methylation of gene:
- Ihh (PMID 27618143)

The compound results in increased expression of:
- MIR1825 (PMID 28013219)

The compound results in decreased phosphorylation of protein:
- Mtor (PMID 36849104)

The compound results in increased activity of protein:
- Nfe2l2 (PMID 30114225)

The compound affects the activity of protein:
- Ppara (PMID 23575800)

The compound metabolite results in increased activity of protein:
- Ppara (PMID 10581215)

The compound results in increased expression of protein modified form:
- Rela (PMID 33007382)

The compound results in increased expression of mRNA alternative form:
- Rorc (PMID 22490199)

Interactions in context:
- PPARA protein inhibits the reaction [the compound results in increased expression of ACKR2 protein] (PMID 15363585)
- PPARA protein promotes the reaction [the compound results in increased expression of and results in increased activity of ACOX1 protein] (PMID 15363585)
- the compound results in increased expression of and results in increased activity of ACOX1 protein (PMID 15363585)
- [the compound co-treated with Dietary Fats] results in decreased expression of ADIPOQ mRNA (PMID 29669109)
- [ALB protein binds to 4-hydroxy-2-nonenal] which results in increased susceptibility to the compound (PMID 33007382)
- [[ALB protein binds to 4-hydroxy-2-nonenal] which results in increased susceptibility to the compound] which results in increased expression of CCND3 protein (PMID 33007382)
- [[ALB protein binds to 4-hydroxy-2-nonenal] which results in increased susceptibility to the compound] which results in increased expression of CDK6 protein (PMID 33007382)
- [[ALB protein binds to 4-hydroxy-2-nonenal] which results in increased susceptibility to the compound] which results in increased expression of RB1 protein modified form (PMID 33007382)
- [[ALB protein binds to 4-hydroxy-2-nonenal] which results in increased susceptibility to the compound] which results in increased secretion of IFNG protein (PMID 33007382)
- [[ALB protein binds to 4-hydroxy-2-nonenal] which results in increased susceptibility to the compound] which results in increased secretion of IL6 protein (PMID 33007382)
- [[ALB protein binds to 4-hydroxy-2-nonenal] which results in increased susceptibility to the compound] which results in increased secretion of TNF protein (PMID 33007382)
- CD59 protein inhibits the reaction [the compound results in increased expression of ALB protein] (PMID 31618666)
- sulforaphane inhibits the reaction [[ALB protein binds to 4-hydroxy-2-nonenal] which results in increased susceptibility to the compound] (PMID 33007382)
- sulforaphane inhibits the reaction [[[ALB protein binds to 4-hydroxy-2-nonenal] which results in increased susceptibility to the compound] which results in increased expression of CCND3 protein] (PMID 33007382)
- sulforaphane inhibits the reaction [[[ALB protein binds to 4-hydroxy-2-nonenal] which results in increased susceptibility to the compound] which results in increased expression of CDK6 protein] (PMID 33007382)
- sulforaphane inhibits the reaction [[[ALB protein binds to 4-hydroxy-2-nonenal] which results in increased susceptibility to the compound] which results in increased secretion of IFNG protein] (PMID 33007382)
- sulforaphane inhibits the reaction [[[ALB protein binds to 4-hydroxy-2-nonenal] which results in increased susceptibility to the compound] which results in increased secretion of IL6 protein] (PMID 33007382)
- CD59 protein inhibits the reaction [the compound results in increased expression of AMBP protein] (PMID 31618666)
- PPARA protein inhibits the reaction [the compound results in decreased expression of AMBP mRNA] (PMID 15363585)
- CD59 protein inhibits the reaction [the compound results in increased expression of B2M protein] (PMID 31618666)
- PPARA protein inhibits the reaction [the compound results in increased expression of BAD protein] (PMID 15363585)
- Carbenoxolone inhibits the reaction [[the compound co-treated with GNLY protein] results in increased expression of BAX protein] (PMID 38485042)
- [the compound co-treated with GNLY protein] results in increased expression of BAX protein (PMID 38485042)
- BDKRB2 protein results in increased susceptibility to [the compound co-treated with Freund's Adjuvant] (PMID 30685357)
- [the compound co-treated with Mercuric Chloride] results in increased expression of BDNF mRNA (PMID 21084432)
- Acetylcysteine inhibits the reaction [the compound results in increased expression of BECN1 protein] (PMID 36849104)
- Sirolimus promotes the reaction [the compound results in increased expression of BECN1 protein] (PMID 36849104)
- [the compound co-treated with Mercuric Chloride] results in increased expression of BHMT mRNA (PMID 21084432)
- PPARA protein inhibits the reaction [the compound results in increased expression of BNIP3 protein] (PMID 15363585)
- PPARA protein inhibits the reaction [the compound results in decreased expression of BSG mRNA] (PMID 15363585)
- N-(benzyloxycarbonyl)-phenylalanyl-tyrosinal inhibits the reaction [the compound results in increased expression of C3 protein] (PMID 33132242)
- SB 290157 inhibits the reaction [the compound results in increased expression of C3AR1 protein] (PMID 24974766)
- N-((4-dimethylaminophenyl)methyl)-N-(4-isopropylphenyl)-7-methoxy-1,2,3,4-tetrahydronaphthalen-1-carboxamide inhibits the reaction [the compound promotes the reaction [C5AR1 protein binds to C5 protein]] (PMID 26095957)
- the compound promotes the reaction [C5AR1 protein binds to C5 protein] (PMID 26095957)
- CD59 protein inhibits the reaction [the compound results in increased expression of C9 protein] (PMID 31618666)
- Carbenoxolone inhibits the reaction [[the compound co-treated with GNLY protein] results in increased cleavage of CASP1 protein] (PMID 38485042)
- Sirolimus inhibits the reaction [the compound results in increased expression of CASP1 mRNA] (PMID 36849104)
- [the compound co-treated with GNLY protein] results in increased cleavage of CASP1 protein (PMID 38485042)
- Carbenoxolone inhibits the reaction [[the compound co-treated with GNLY protein] results in increased cleavage of CASP3 protein] (PMID 38485042)
- [the compound co-treated with GNLY protein] results in increased cleavage of CASP3 protein (PMID 38485042)
- [the compound co-treated with Dietary Fats] results in increased expression of CCL2 mRNA (PMID 29669109)
- PPARA protein inhibits the reaction [the compound results in increased expression of CCND3 protein] (PMID 15363585)
- PPARA protein inhibits the reaction [the compound results in increased expression of CCT6A protein] (PMID 15363585)
- PPARA protein inhibits the reaction [the compound results in decreased expression of CD247 mRNA] (PMID 15363585)
- CD59 protein inhibits the reaction [the compound results in decreased expression of CUBN mRNA] (PMID 31618666)
- CD59 protein inhibits the reaction [the compound results in decreased expression of LRP2 mRNA] (PMID 31618666)
- PPARA protein inhibits the reaction [the compound results in increased expression of CDK5R1 protein] (PMID 15363585)
- PPARA protein inhibits the reaction [the compound results in increased expression of CRKL protein] (PMID 15363585)
- PPARA protein inhibits the reaction [the compound results in increased expression of CSF2RA protein] (PMID 15363585)
- N-(benzyloxycarbonyl)-phenylalanyl-tyrosinal inhibits the reaction [the compound results in increased secretion of CST3 protein] (PMID 33132242)
- PPARA protein inhibits the reaction [the compound results in decreased expression of CTSB mRNA] (PMID 15363585)
- N-(benzyloxycarbonyl)-phenylalanyl-tyrosinal inhibits the reaction [the compound results in increased expression of CTSL protein] (PMID 33132242)
- PPARA protein inhibits the reaction [the compound results in decreased expression of CX3CR1 mRNA] (PMID 15363585)
- PPARA protein inhibits the reaction [the compound results in increased expression of CYP2D9 protein] (PMID 15363585)
- CYP2E1 protein results in increased metabolism of the compound (PMID 10774820, 18565563, 8461037)
- [diallyl disulfide results in decreased expression of CYP2E1 protein] which results in decreased metabolism of and results in decreased susceptibility to the compound (PMID 10774820)
- PPARA protein promotes the reaction [the compound results in increased expression of CYP4A10 protein] (PMID 15363585)
- PPARA protein inhibits the reaction [the compound results in increased expression of DAD1 protein] (PMID 15363585)
- PPARA protein inhibits the reaction [the compound results in increased expression of DGAT1 mRNA] (PMID 20709644)
- PPARA protein inhibits the reaction [the compound results in increased expression of DGAT2 mRNA] (PMID 20709644)
- PPARA protein inhibits the reaction [the compound results in increased expression of DLL1 protein] (PMID 15363585)
- PPARA protein inhibits the reaction [the compound results in increased expression of DMTF1 protein] (PMID 15363585)
- PPARA protein inhibits the reaction [the compound results in decreased expression of ECM1 mRNA] (PMID 15363585)
- N-(benzyloxycarbonyl)-phenylalanyl-tyrosinal inhibits the reaction [the compound results in increased expression of EDN1 mRNA] (PMID 32763311)
- N-(benzyloxycarbonyl)-phenylalanyl-tyrosinal inhibits the reaction [the compound results in increased expression of EDN1 protein] (PMID 32763311)
- [the compound co-treated with Dietary Fats] results in increased expression of EGR1 mRNA (PMID 29669109)
- PPARA protein inhibits the reaction [the compound results in decreased expression of EI24 mRNA] (PMID 15363585)
- PPARA protein inhibits the reaction [the compound results in increased expression of EPHX2 protein] (PMID 15363585)
- PPARA protein inhibits the reaction [the compound results in decreased expression of ERBB3 mRNA] (PMID 15363585)
- the compound promotes the reaction [Dietary Fats affects the expression of FASN mRNA] (PMID 29669109)
- Carbenoxolone inhibits the reaction [[the compound co-treated with GNLY protein] results in increased expression of GJA1 protein] (PMID 38485042)
- [the compound co-treated with GNLY protein] results in increased expression of GJA1 protein (PMID 38485042)
- PPARA protein inhibits the reaction [the compound results in decreased expression of GJA3 mRNA] (PMID 15363585)
- PPARA protein inhibits the reaction [the compound results in decreased expression of GNAS mRNA] (PMID 15363585)
- Carbenoxolone inhibits the reaction [[the compound co-treated with GNLY protein] results in increased expression of NLRP3 protein] (PMID 38485042)
- Carbenoxolone inhibits the reaction [[the compound co-treated with GNLY protein] results in increased phosphorylation of RELA protein] (PMID 38485042)
- [the compound co-treated with GNLY protein] results in increased expression of NLRP3 protein (PMID 38485042)
- [the compound co-treated with GNLY protein] results in increased expression of TNFRSF1B protein (PMID 38485042)
- [the compound co-treated with GNLY protein] results in increased phosphorylation of RELA protein (PMID 38485042)
- PPARA protein inhibits the reaction [the compound results in decreased expression of GSTO1 mRNA] (PMID 15363585)
- PPARA protein inhibits the reaction [the compound results in increased expression of H2-OA protein] (PMID 15363585)
- PPARA protein inhibits the reaction [the compound results in increased expression of HIVEP3 protein] (PMID 15363585)
- sulforaphane inhibits the reaction [the compound results in decreased expression of HMOX1 protein] (PMID 32073640, 33007382)
- PPARA protein inhibits the reaction [the compound results in decreased expression of HSP90AA1 mRNA] (PMID 15363585)
- PPARA protein inhibits the reaction [the compound results in decreased expression of HSPA2 mRNA] (PMID 15363585)
- PPARA protein inhibits the reaction [the compound results in increased expression of HSPE1 protein] (PMID 15363585)
- the compound promotes the reaction [Serotonin results in increased activity of HTR3A protein] (PMID 12681521)
- N-(benzyloxycarbonyl)-phenylalanyl-tyrosinal inhibits the reaction [the compound results in increased expression of ICAM1 protein] (PMID 32763311)
- [TEMPOL-H co-treated with the compound] results in increased expression of ICAM1 protein (PMID 31068537)
- N-((4-dimethylaminophenyl)methyl)-N-(4-isopropylphenyl)-7-methoxy-1,2,3,4-tetrahydronaphthalen-1-carboxamide inhibits the reaction [the compound results in increased expression of IFNG protein] (PMID 26095957)
- [the compound co-treated with 4-hydroxy-2-nonenal analog] results in increased expression of IFNG protein (PMID 18267128)
- [the compound co-treated with Dietary Fats] results in increased expression of IFNG mRNA (PMID 29669109)
- [the compound co-treated with Malondialdehyde analog] results in increased expression of IFNG protein (PMID 18267128)
- [the compound co-treated with Mercuric Chloride] results in increased expression of IFNG protein (PMID 21084432)
- [the compound results in increased abundance of trichloroacetaldehyde] which affects the methylation of IFNG promoter (PMID 38518092)
- [the compound results in increased abundance of trichloroacetaldehyde] which results in increased expression of IFNG mRNA (PMID 38518092)
- [the compound results in increased abundance of trichloroacetaldehyde] which results in increased secretion of IFNG protein (PMID 38518092)
- PPARA protein inhibits the reaction [the compound results in decreased expression of IFNGR1 mRNA] (PMID 15363585)
- [the compound results in increased abundance of trichloroacetaldehyde] which results in increased expression of IL10 mRNA (PMID 38518092)
- sulforaphane inhibits the reaction [the compound results in increased expression of IL12B mRNA] (PMID 33930529)
- Acetylcysteine inhibits the reaction [the compound results in increased expression of IL17A mRNA] (PMID 23993974)
- Sirolimus inhibits the reaction [the compound results in increased expression of IL17A protein] (PMID 36849104)
- [the compound co-treated with Dietary Fats] results in increased expression of IL17A mRNA (PMID 29669109)
- N-(benzyloxycarbonyl)-phenylalanyl-tyrosinal inhibits the reaction [the compound results in increased expression of IL1B protein] (PMID 32763311)
- Sirolimus inhibits the reaction [the compound results in increased expression of IL1B mRNA] (PMID 36849104)
- [the compound co-treated with Mercuric Chloride] results in increased expression of IL1B mRNA (PMID 21084432)
- N-((4-dimethylaminophenyl)methyl)-N-(4-isopropylphenyl)-7-methoxy-1,2,3,4-tetrahydronaphthalen-1-carboxamide inhibits the reaction [the compound results in increased expression of IL2 protein] (PMID 26095957)
- [the compound co-treated with 4-hydroxy-2-nonenal analog] results in increased expression of IL2 protein (PMID 18267128)
- [the compound co-treated with Malondialdehyde analog] results in increased expression of IL2 protein (PMID 18267128)
- PPARA protein inhibits the reaction [the compound results in increased expression of IL3RA protein] (PMID 15363585)
- allyl sulfide inhibits the reaction [the compound results in decreased expression of IL4 protein] (PMID 10774820)
- SB 290157 inhibits the reaction [the compound results in increased expression of IL4 protein] (PMID 24974766)
- [the compound co-treated with Dietary Fats] results in increased expression of IL4 mRNA (PMID 29669109)
- the compound inhibits the reaction [Lipopolysaccharides results in increased expression of IL6 mRNA] (PMID 25026505)
- the compound inhibits the reaction [Lipopolysaccharides results in increased expression of IL6 protein] (PMID 25026505)
- Dietary Fats inhibits the reaction [the compound results in increased expression of IL6RA mRNA] (PMID 29669109)
- the compound promotes the reaction [Dietary Fats results in increased expression of IL6ST mRNA] (PMID 29669109)
- sulforaphane inhibits the reaction [the compound results in increased expression of IRAK4 protein] (PMID 33007382)
- PPARA protein inhibits the reaction [the compound results in increased expression of ITGB7 protein] (PMID 15363585)
- PPARA protein inhibits the reaction [the compound results in decreased expression of ITIH2 mRNA] (PMID 15363585)
- Methionine inhibits the reaction [[the compound results in decreased methylation of JUN promoter] which results in increased expression of JUN mRNA] (PMID 10774822, 10774822)
- Methionine inhibits the reaction [the compound results in increased expression of JUN protein] (PMID 10774822)
- [the compound results in decreased methylation of JUN promoter] which results in increased expression of JUN mRNA (PMID 10402556, 10402556, 10774822)
- PPARA protein inhibits the reaction [the compound results in increased expression of JUND protein] (PMID 15363585)
- PPARA protein inhibits the reaction [the compound results in increased expression of KDR protein] (PMID 15363585)
- sulforaphane inhibits the reaction [the compound results in increased expression of KEAP1 mRNA] (PMID 32073640)
- KNG1 protein modified form results in increased susceptibility to [the compound co-treated with Freund's Adjuvant] (PMID 30685357)
- the compound inhibits the reaction [Dietary Fats affects the expression of LEP mRNA] (PMID 29669109)
- PPARA protein inhibits the reaction [the compound results in decreased expression of LIMK1 mRNA] (PMID 15363585)
- N-(benzyloxycarbonyl)-phenylalanyl-tyrosinal inhibits the reaction [the compound results in increased secretion of MAGEE1 protein] (PMID 33132242)
- PPARA protein inhibits the reaction [the compound results in decreased expression of MAP3K3 mRNA] (PMID 15363585)
- PPARA protein inhibits the reaction [the compound results in decreased expression of MAP3K4 mRNA] (PMID 15363585)
- N-((4-dimethylaminophenyl)methyl)-N-(4-isopropylphenyl)-7-methoxy-1,2,3,4-tetrahydronaphthalen-1-carboxamide inhibits the reaction [the compound results in increased phosphorylation of MAPK1 protein] (PMID 26095957)
- sulforaphane inhibits the reaction [the compound results in increased phosphorylation of MAPK1 protein] (PMID 33930529)
- N-((4-dimethylaminophenyl)methyl)-N-(4-isopropylphenyl)-7-methoxy-1,2,3,4-tetrahydronaphthalen-1-carboxamide inhibits the reaction [the compound results in increased phosphorylation of MAPK3 protein] (PMID 26095957)
- sulforaphane inhibits the reaction [the compound results in increased phosphorylation of MAPK3 protein] (PMID 33930529)

Compound: Trichloroethylene (MeSH D014241)
